One subsystem of Published model iRS1597, a genome-scale metabolic model of Arabidopsis thaliana: 8 reactions and 8 genes.
The model file names no subsystems; reactions are grouped by the subsystem or pathway that their identifiers have in BiGG, VMH, KEGG or MetaCyc, so a group may be only a fragment of its pathway.

- Diphosphate + Formate + 2 H+ + 2,5-Diamino-6-(5'-phosphoribosylamino)-4-pyrimidineone → 3 H2O + GTP in the cytoplasm. GTP 7,8-8,9-dihydrolase (diphosphate-forming), encoded by RIBA2 [AT2G22450] or RIBA3 [AT5G59750].
- H2O + FMN → Orthophosphate + Riboflavin in the cytoplasm. Riboflavin-5-phosphate phosphohydrolase (acid optimum), encoded by PAP3 [AT1G14700].
- ADP + FMN + 2 H+ → ATP + Riboflavin in the cytoplasm. ATP:riboflavin 5'-phosphotransferase, encoded by FMN/FHY [AT4G21470].
- H2O + H+ + 2,5-Diamino-6-(5'-phosphoribosylamino)-4-pyrimidineone → NH3 + 5-Amino-6-(5'-phosphoribosylamino)uracil in the cytoplasm. 2,5-Diamino-6-hydroxy-4-(5-phosphoribosylamino)-pyrimidine, encoded by PHS1 [AT3G47390] or PyrD [AT4G20960].
- NADPH + H+ + 5-Amino-6-(5'-phosphoribosylamino)uracil → NADP+ + 5-Amino-6-(5'-phosphoribitylamino)uracil in the cytoplasm. 5-amino-6-(5-phosphoribitylamino)uracil:NADP+ 1'-oxidoreductase, encoded by PHS1 [AT3G47390] or PyrD [AT4G20960].
- Formate + H+ + 3,4-Dihydroxy-2-butanone 4-phosphate → D-Ribulose 5-phosphate in the cytoplasm. D-ribulose 5-phosphate formate-lyase (L-3,4-dihydroxybutan-2-one, encoded by RIBA2 [AT2G22450] or RIBA3 [AT5G59750].
- H+ + 2 6,7-Dimethyl-8-(1-D-ribityl)lumazine → Riboflavin + 5-Amino-6-(1-D-ribitylamino)uracil in the cytoplasm. 6,7-Dimethyl-8-(1-D-ribityl)lumazine:6,7-dimethyl-8-(1-D-ribityl)lumazine 2,3-butanediyltransferase, encoded by AT2G20690.
- 5-Amino-6-(1-D-ribitylamino)uracil + 3,4-Dihydroxy-2-butanone 4-phosphate → 2 H2O + Orthophosphate + H+ + 6,7-Dimethyl-8-(1-D-ribityl)lumazine in the cytoplasm. 6,7-Dimethyl-8-(1-D-ribityl)lumazine:6,7-dimethyl-8-(1-D-ribityl), encoded by COS1 [AT2G44050].

Subsystem: Riboflavin metabolism